Organism: Homo sapiens
Source: DisGeNet, disease

Members (2):
1. FOXL2, GNAI2

Category: Ovarian Granulosa Cell Tumor